Organism: Saccharomyces cerevisiae S288C
EC: 2.3.3.1
Location: Mitochondrion matrix
General function: Involved in transferase activity, transferring acyl groups, acyl groups converted into alkyl on transfer
Specific function: Acetyl-CoA + H(2)O + oxaloacetate = citrate + CoA

Reactions:
Acetyl-CoA + water + Oxalacetic acid => hydron + Citric acid + Coenzyme A

Pathways:
Citrate cycle (TCA cycle) (ec00020); Glyoxylate and dicarboxylate metabolism (ec00630)

Metabolites:
Coenzyme A; Citric acid; Oxalacetic acid; Acetyl-CoA; hydron; water

Gene Ontology:
Function: transferase activity, transferring acyl groups, acyl groups converted into alkyl on transfer; citrate (Si)-synthase activity; catalytic activity; transferase activity; transferase activity, transferring acyl groups
Process: cellular carbohydrate metabolic process; metabolic process; cellular metabolic process; primary metabolic process; carbohydrate metabolic process; cofactor metabolic process; coenzyme metabolic process; acetyl-CoA metabolic process; acetyl-CoA catabolic process; tricarboxylic acid cycle

References:
PMID 6090126, PMID 7941739, PMID 7900425, PMID 9169873, PMID 11502169

Protein: Citrate synthase, mitochondrial (CIT1, YNR001C, UniProt P00890)